Protective Effect of Penetratin Analogue-Tagged SOD1 on Cisplatin-Induced Nephrotoxicity through Inhibiting Oxidative Stress and JNK/p38 MAPK Signaling Pathway
Protective Effect of Penetratin Analogue-Tagged SOD1 on Cisplatin-Induced Nephrotoxicity through Inhibiting Oxidative Stress and JNK/p38 MAPK Signaling Pathway. Xiao-lu Wang, et al. Oxid Med Cell Longev. 2021;2021:5526053. PMC8405295, F8

Schema of the potential antioxidant mechanism of PSF-SOD1.

Automatic matches of the figure's words to Homo sapiens gene names (unchecked): AIMP2, MAPK8, MAPK9, MAPK10, MAPK1, MAPK3, MAPK11, MAPK12, MAPK13, MAPK14, CRK, GRAP2, AHSA1, POLDIP2, MMP1, MMP2, MMP3, MMP7, MMP8, MMP9, MMP10, MMP11, MMP12, MMP13, MMP14, MMP15, MMP16, MMP17, MMP19, MMP20, MMP21, MMP23B, MMP24, MMP25, MMP26, MMP27, MMP28
